Reactions and enzymes of one metabolic pathway
1. acetyl-CoA + malonyl-CoA + NADPH + H+ = (4Z,7Z,10Z,13Z,16Z,19Z)-docosahexaenoate + CO2 + coenzyme A + H2O + NADP+
   enzyme:  (EC 2.3.1)
   note: This is a hypothetical reaction. No information about the exact order of events leading to the biosynthesis of |FRAME: 5Z8Z11Z14Z17Z-EICOSAPENTAENOATE| by the polyketide synthase complex is available at this time |CITS: [11452122]|.; natural substrates
   ids: MetaCyc RXN-16017
Gene names in square brackets are Swiss-Prot proteins with that EC number.

Pathway: docosahexaenoate biosynthesis II (bacteria) (MetaCyc pathway; reactions matched in BKMS-react)